Novel Targets and Therapeutic Strategies to Protect Against Hepatic Ischemia Reperfusion Injury
Novel Targets and Therapeutic Strategies to Protect Against Hepatic Ischemia Reperfusion Injury. Xin-li Mao, et al. Front Med (Lausanne). 2021;8:757336. PMC8764312, F1

The mainstream strategies and novel targets to protect from liver ischemia reperfusion injury (IRI). (A) Pharmacological interventions in liver IRI. Most of current medicine used to attenuate liver IRI aim at combating the increased oxidative stress, reducing inflammatory response, inhibiting the apoptosis of hepatocytes, and promoting the regeneration of damaged liver tissue. (B) Ischemic preconditioning (IPC) and ischemic post-conditioning (IPostC) in liver IRI. Pringle maneuver (PM) is a simplest and most widely used technology of liver vascular clamping to achieve IPC prior to a prolonged period of ischemia and IPostC preceding a continuous reperfusion. IPC is characterized by a brief ischemia followed by a transient reperfusion, repeated several times, while the steps of IPostC are completely opposite. (C) Machine perfusion in liver IRI. Hypothermic machine perfusion (HMP) and normothermic machine perfusion (NMP) are the two main types in machine perfusion. Compared to HMP, NMP allows for the generation of data for the assessment of liver viability and allows for reconditioning of the liver ex vivo during the preservation period, which may allow the transplantation of currently deemed “untransplantable” organs in the near future. (D) Novel targets in liver IRI. Peroxisome proliferator-activated receptor γ (PPARγ) is a novel target to attenuate liver IRI maybe via ATP-PI3K-Akt pathway mediated by PPARγ-FAM3A axis. Of note, miR-122, LncRNA AK139328, and LncSHGL exert deleterious effects on liver IRI by blockading the signal transmission between Akt and the liver. NF-κB, nuclear factor kappa B; GP130, glycoprotein 130; STAT3, signal transducer and activator of transcription 3; ROS, reactive oxygen species; TLR4, Toll-like receptor 4; IRF5, interferon regulatory factor 5; LECs, liver endothelial cells; Nrf2, nuclear respiratory factor2; GSK3β, glycogen synthase kinase-3; AMPK, AMP activated protein kinase; NLRP3, domain-like receptor (NLR) family pyrin domain-containing 3; HMGB, high mobility group box; MyD88, myeloid differential protein-88; Epha2, ephrin type-A receptor 2; ARE, antioxidant response element; eNOS, endothelial nitric oxide synthase.

Text mining of the figure suggests these Homo sapiens genes: IL6, TLR4, NLRP3, GSK3B, MYD88, FAM3A, FYN
